breast
Organism: Homo sapiens
Source: CancerGeneCensus, tumour types somatic

Members (5):
1. ESR1, GATA3, MAP3K13, NCOR1, SMARCD1